MIBiG BGC0001060: dynemicin A

Organism: Micromonospora chersina (NCBI taxon 47854)
Biosynthetic class: PKS
Locus: EF552206.1
Annotation: completeness unknown, quality questionable.

Compounds
dynemicin A: C30H19NO9, 537.1060 Da; SMILES COC1=C([C@H](C)[C@@]23O[C@@]22[C@@H]1C#C\C=C/C#C[C@@H]3NC1=C2C=C(O)C2=C1C(=O)C1=C(C(O)=CC=C1O)C2=O)C(O)=O; bioactivity: antibacterial, cytotoxic; database ids npatlas:NPA0412

Genes, in cluster order
ACB47031.1 (409 aa, + strand): hypothetical protein
ACB47032.1 (306 aa, - strand): NTP pyrophosphohydrolase
ACB47033.1 (605 aa, + strand): hypothetical protein
ACB47034.1 (215 aa, - strand): hypothetical protein. predicted role: biosynthetic, additional; domains 2-Hacid_dh_C
ACB47035.1 (159 aa, + strand): GntT-like protein
ACB47036.1 (116 aa, - strand): TobX-like protein
ACB47037.1 (155 aa, - strand): unkown protein
ACB47038.1 (151 aa, + strand): hypothetical protein
ACB47039.1 (352 aa, + strand): putative tryptophanyl-tRNA synthetase
ACB47040.1 (572 aa, + strand): putative class Ic arginyl-tRNA synthetase
ACB47041.1 (144 aa, - strand): hypothetical protein
ACB47042.1 (386 aa, - strand): putative xanthine/CO dehydrogenases maturation factor
ACB47043.1 (195 aa, - strand): hypothetical protein. predicted role: biosynthetic, additional; domains NTP_transf_3
ACB47044.1 (623 aa, - strand): CalR2-like protein. predicted role: regulatory
ACB47045.1 (328 aa, + strand): DynU15
ACB47046.1 (632 aa, + strand): DynU14
ACB47047.1 (329 aa, + strand): DynT3
ACB47048.1 (1900 aa, + strand): DynE8. predicted role: biosynthetic; domain order PKS_KS(Enediyne-KS) - PKS_AT - PKS_KR - PKS_DH
ACB47049.1 (144 aa, + strand): DynE7
ACB47050.1 (219 aa, + strand): DynS6
ACB47051.1 (224 aa, - strand): DynU8. predicted role: regulatory
ACB47052.1 (307 aa, + strand): DynU6
ACB47053.1 (627 aa, - strand): DynR2. predicted role: regulatory
ACB47054.1 (454 aa, + strand): DynR3
ACB47055.1 (188 aa, + strand): DynU21
ACB47056.1 (191 aa, + strand): unkown protein
ACB47057.1 (405 aa, - strand): unkown protein. domain order Polyketide_cyc2
ACB47058.1 (210 aa, - strand): unkown protein
ACB47059.1 (441 aa, - strand): PBS lyase HEAT-like repeat protein
ACB47060.1 (516 aa, + strand): ketone reductase. domain order PKS_KR
ACB47061.1 (283 aa, + strand): unkown protein. domain order Polyketide_cyc2
ACB47062.1 (283 aa, + strand): DynR7. predicted role: regulatory
ACB47063.1 (418 aa, - strand): hypothetical protein. predicted role: biosynthetic, additional; domains APH
ACB47064.1 (378 aa, - strand): FAD-dependent oxidoreductase. predicted role: other
ACB47065.1 (142 aa, + strand): putative hydroxylase. predicted role: biosynthetic, additional; domains PF07366
ACB47066.1 (167 aa, + strand): putative hydroxylase. predicted role: biosynthetic, additional; domains PF07366
ACB47067.1 (298 aa, - strand): conserved hypothetical protein. predicted role: other
ACB47068.1 (509 aa, - strand): putative secreted hydrolase. predicted role: biosynthetic, additional; domains PF00561
ACB47069.1 (370 aa, - strand): putative methyltransferase. predicted role: biosynthetic, additional
ACB47070.1 (403 aa, - strand): putative cytochrome P450 hydroxylase. predicted role: biosynthetic, additional; domains p450
ACB47071.1 (400 aa, - strand): putative cytochrome P450 hydroxylase. predicted role: biosynthetic, additional; domains p450
ACB47072.1 (146 aa, - strand): hypothetical protein. domain order Polyketide_cyc2
ACB47073.1 (114 aa, - strand): putative transcriptional regulator. predicted role: regulatory
ACB47074.1 (123 aa, - strand): hypothetical protein
ACB47075.1 (269 aa, - strand): putative integral membrane transport protein. predicted role: transport
ACB47076.1 (333 aa, - strand): DynT5. predicted role: transport
ACB47077.1 (123 aa, - strand): hypothetical protein
ACB47078.1 (786 aa, - strand): putative carbon monoxide dehydrogenase large subunit. predicted role: biosynthetic, additional
ACB47079.1 (164 aa, - strand): putative carbon monoxide dehydrogenase small subunit
ACB47080.1 (292 aa, - strand): putative carbon monoxide dehydrogenase medium subunit
ACB47081.1 (349 aa, - strand): DynO6. predicted role: biosynthetic, additional
ACB47082.1 (339 aa, - strand): putative transmembrane transport protein
ACB47083.1 (305 aa, - strand): putative ABC transporter ATP-binding protein. predicted role: transport
ACB47084.1 (331 aa, - strand): putative transmembrane transport protein
ACB47085.1 (189 aa, + strand): putative 2-component system sensor kinase
ACB47086.1 (218 aa, + strand): hypothetical protein
ACB47087.1 (141 aa, + strand): hypothetical protein
ACB47088.1 (141 aa, + strand): unkown protein
ACB47089.1 (1138 aa, - strand): type I site-specific deoxyribonuclease protein R

References: PMID 18328078